Caption: Model for the PAP-mediated regulation of PSS expression and lipid synthesis during growth. The diagram shows the Henry regulatory circuit that includes the repressor Opi1, the Ino2-Ino4 activator complex, and the UASINO element in CHO1 (), and the bifurcation of phosphatidate for the synthesis of triacylglycerol and phospholipids via the CDP-diacylglycerol pathway. Under growth conditions (e.g., exponential phase, left) whereby Pah1 expression (green highlight) and PAP activity are low (), the level of phosphatidate is elevated and the Opi1 repressor is tethered to the nuclear/endoplasmic reticulum membrane via its interactions with phosphatidate and Scs2. This allows for the transcriptional activation (bold arrow) of CHO1 by the Ino2-Ino4 complex and the inductions of Cho1 (pink highlight) and PSS activity for increased phospholipid synthesis (large letters) via the CDP-diacylglycerol pathway. The reduced rate of triacylglycerol synthesis in the exponential phase of growth () is indicated with small grey letters. Under growth conditions (e.g., stationary phase, right) whereby Pah1 expression (pink highlight) and PAP activity are high (), the synthesis of triacylglycerol is elevated (large letters) and the phosphatidate level is reduced (small grey letters). This allows for the dissociation of Opi1 from the nuclear/endoplasmic reticulum membrane and its entry into the nucleus where it represses the transcriptional activation of CHO1 (thin grey arrow and letters) by inhibiting the function of the Ino2-Ino4 activator complex through its binding to Ino2. The repression of Cho1 (green highlight) and PSS activity results in the reduction of phospholipid synthesis (small grey letters). Abbreviations: PA, phosphatidate; DAG, diacylglycerol; TAG, triacylglycerol; CDP-DAG, CDP-diacylglycerol; PS, phosphatidylserine; PC, phosphatidylcholine; PI, phosphatidylinositol. The figure was taken from .
Paper: Phosphatidate phosphatase regulates membrane phospholipid synthesis via phosphatidylserine synthase. George M. Carman, et al. Adv Biol Regul. ;67:49-58. PMC5807113, F4a
Pathway figure: Phosphatidate phosphatase regulates membrane phospholipid synthesis via phosphatidylserine synthase
